Organism: Mus musculus

Receptors in cell-cell communication lists:
Flt1 (Vascular endothelial growth factor receptor 1): listed by CellTalkDB, ConnectomeDB2025; PMID 27327585, 26284550

Ligand: Mmp14
Protein name: Matrix metalloproteinase-14